dTDP-4-amino-4,6-dideoxy-D-galactose (cpd02661) in ModelSEED biochemistry

formula C16H26N3O14P2, charge -1, mass 546.0; SMILES Cc1cn([C@H]2C[C@H](O)[C@@H](COP(=O)([O-])OP(=O)([O-])O[C@H]3O[C@H](C)[C@H]([NH3+])[C@H](O)[C@H]3O)O2)c(=O)[nH]c1=O; InChIKey UIVJXHWSIFBBCY-FQLHZTMTSA-M

Synonyms: TDP-D-fucosamine; TDP-D-fucosamine (misleading); TDP-FucN; TDP-fucosamine; TDP-fucosamine (misleading); dTDP-4-amino-4,6-dideoxy-alpha-D-galactose; dTDP-alpha-D-fucosamine; dTDP-alpha-D-fucosamine (misleading)

KEGG C04346; MetaCyc TDP-D-FUCOSAMINE; ChEBI 68492; BiGG dtdp4addg

Consumed in:
- 2-Oxoglutarate + dTDP-4-amino-4,6-dideoxy-D-galactose <=> L-Glutamate + dTDP-4-oxo-6-deoxy-D-glucose (rxn03066, EC 2.6.1.-, 2.6.1.33)
- Acetyl-CoA + dTDP-4-amino-4,6-dideoxy-D-galactose <=> CoA + H+ + dTDP-4-acetamido-4,6-dideoxy-D-galactose (rxn11409, EC 2.3.1.-, 2.3.1.210)